# acyl-phosphate:D-mannose phosphotransferase
KEGG reaction R08405

Equation
Acyl phosphate + D-Mannose <=> Carboxylate + D-Mannose 6-phosphate

Compounds
- Carboxylate (C00060, CO2R)
- D-Mannose (C00159, C6H12O6)
- D-Mannose 6-phosphate (C00275, C6H13O9P)
- Acyl phosphate (C02133, CH2O5PR)

Substrate-product pairs
- D-Mannose / D-Mannose 6-phosphate (RC00017)
- Carboxylate / Acyl phosphate (RC00043)

Enzymes
- acyl-phosphate---hexose phosphotransferase (EC 2.7.1.61)
